H2AZ1 (H2A.Z variant histone 1)
Homo sapiens, PhosphoSitePlus regulatory sites

Protein type: DNA-binding
UniProt: P0C0S5

Modified sites with a known effect (5):
- K4 acetylation: ____AGGkAGKDSGK | domain Histone | process: transcription, induced | note: Myc-induced transcriptional activation | PMID 18985155
- K7 acetylation: _AGGKAGkDSGKAKT | domain Histone | function: molecular association, regulation | process: transcription, induced | protein binding: FALZ (induced) | note: K7ac preferentially engaging the binding site, acetylation at K7ac and K13ac is also the highest-affinity acetylation pattern of isoform I | PMID 32356653
- K13 acetylation: GKDSGKAkTKAVSRS | domain Histone | function: molecular association, regulation | process: transcription, induced | protein binding: FALZ (induced) | note: K7ac preferentially engaging the binding site, acetylation at K7ac and K13ac is also the highest-affinity acetylation pattern of isoform I | PMID 32356653
- K15 ubiquitylation: DSGKAKTkAVSRSQR | domain Histone | function: intracellular localization | process: DNA repair, induced | note: recruiting downstream DNA repair proteins to DNA breaks | PMID 32424115
- K101 dimethylation: EELDSLIkATIAGGG | domain Histone_H2A_C | function: protein stabilization; molecular association, regulation | process: cell cycle regulation; carcinogenesis, induced; chromatin organization, altered; cell growth, induced; transcription, induced | protein binding: LANP-L (disrupted) | note: decreases histone displacement on chromatin | PMID 27569210
